Heme A biosynthesis: steps and enzymes across species

Class: Porphyrin-containing compound metabolism. Curated in 166 organisms.

Sub-pathway: heme A from heme O
Step 1 of 1:
- Heme A synthase (EC 1.17.99.9), 159 proteins: Fe(II)-heme o + 2 A + H2O = Fe(II)-heme a + 2 AH2
- Heme A synthase COX15 (EC 1.17.99.9), 5 proteins: Fe(II)-heme o + 2 A + H2O = Fe(II)-heme a + 2 AH2
- Heme A synthase 1 (EC 1.17.99.9), 1 protein: Fe(II)-heme o + 2 A + H2O = Fe(II)-heme a + 2 AH2
- Heme A synthase 2 (EC 1.17.99.9), 1 protein: Fe(II)-heme o + 2 A + H2O = Fe(II)-heme a + 2 AH2
- Heme A synthase-mitochondrial ferredoxin fusion protein (EC 1.17.99.9), 1 protein: Fe(II)-heme o + 2 A + H2O = Fe(II)-heme a + 2 AH2
